Data on one enzyme class from the literature (BRENDA)
Reaction: 6-Acetamido-3-aminohexanoate + 2-oxoglutarate = 6-Acetamido-3-oxohexanoate + L-glutamate

Natural substrates and products:
- 6-acetamido-3-aminohexanoate + 2-oxoglutarate -> 6-acetamido-3-oxohexanoate + L-glutamate (inducible enzyme of lysine catabolism); Pseudomonas sp. [Bozler 1979]

Substrates and products:
- 6-acetamido-3-aminohexanoate + 2-oxoglutarate -> 6-acetamido-3-oxohexanoate + L-glutamate (i.e. 6-N-acetyl-L-beta-lysine); Pseudomonas sp. [Bozler 1979]
- 6-acetamido-3-aminohexanoate + pyruvate -> 6-acetamido-3-oxohexanoate + L-alanine (at 6% the rate of 2-oxoglutarate); Pseudomonas sp. [Bozler 1979]

Cofactors:
- pyridoxal 5'-phosphate (requirement, pyridoxal phosphate protein); Pseudomonas sp. [Bozler 1979]

KM:
- 1.5 mM for 2-oxoglutarate (35°C); Pseudomonas sp. [Bozler 1979]
- 5 mM for 6-Acetamido-3-aminohexanoate (35°C); Pseudomonas sp. [Bozler 1979]

Specific activity:
- 0.3-0.5 µmol/min/mg (crude enzyme extract, 35°C); Pseudomonas sp. [Bozler 1979]

pH optimum:
- 8.8; Pseudomonas sp. [Bozler 1979]

pH range:
- 8-9.4 (about half-maximal activity at pH 8 and pH 9.4); Pseudomonas sp. [Bozler 1979]

Storage:
- -20°C, about 5% loss of activity per month; Pseudomonas sp. [Bozler 1979]

Enzyme: EC 2.6.1.65: N6-acetyl-beta-lysine transaminase.
Class: Transferases > Transferring nitrogenous groups > Transaminases
Synonyms: aminotransferase, epsilon-acetyl-beta-lysine
BRENDA pathways: lysine metabolism
KEGG pathways: Lysine degradation
MetaCyc pathways: L-lysine degradation III
Protein:
- B4; Pseudomonas sp. [Bozler 1979]

References:
[Bozler 1979] Bozler, G.; Robertson, J.M.; Ohsugi, M.; Hensley, C.; Barker, H.A. Metabolism of L-beta-lysine in a Pseudomonas: conversion of 6-N-acetyl-L-beta-lysine to 3-keto-6-acetamidohexanoate and of 4-aminobutyrate to succinic semialdehyde by different transaminases (1979), Arch. Biochem. Biophys., 197, 226-235.